Reaction: H2O + CO2 + Phenolic phosphate <-> Phosphate + 4-Hydroxybenzoate (SABIO-RK)
Pathways: Aminobenzoate degradation; Microbial metabolism in diverse environments
KEGG Reaction: R05603